aspergilazine A biosynthetic gene cluster (FunBGCs FBGC00734)

Organism: Aspergillus taichungensis IBT 19404

Genes, in cluster order
- AtP450 (BDW42DRAFT_179143; PLN76266.1; 529 aa, +): cytochrome P450 monooxygenase AtP450
- AtNRPS (BDW42DRAFT_23569; PLN76265.1; 2360 aa, +): nonribosomal peptide synthetase AtNRPS

References: PMID 38687842